Type: synthetic organic

Targets:
- LCK proto-oncogene, Src family tyrosine kinase [LCK] (inhibitor, inhibition; pIC50 8.1; human; PMID 17600705)
- LYN proto-oncogene, Src family tyrosine kinase [LYN] (inhibitor, inhibition; pIC50 9.0; human; PMID 17600705)
- spleen associated tyrosine kinase [SYK] (inhibitor, inhibition; pIC50 8.4; human; PMID 17600705)
- TXK tyrosine kinase [TXK] (inhibitor, inhibition; pIC50 9.4; human; PMID 17600705)

Ligand: compound 23 [PMID: 17600705]